Curated chemical-gene interactions, Comparative Toxicogenomics Database
Organism: Homo sapiens

Effects on cell and tissue processes:
- [Benzoates analog results in increased susceptibility to the compound] which results in increased negative regulation of cell population proliferation, in Myeloid Cells, Cell Line, Tumor (PMID 29472718)

Compound: vesamicol (MeSH C006189)
